5''-Phosphoribostamycin (cpd17988) in ModelSEED biochemistry

formula C17H37N4O13P, charge 2; SMILES [NH3+]C[C@H]1O[C@H](O[C@H]2[C@H](O[C@@H]3O[C@H](COP(=O)([O-])[O-])[C@@H](O)[C@H]3O)[C@@H](O)[C@H]([NH3+])C[C@@H]2[NH3+])[C@H]([NH3+])[C@@H](O)[C@@H]1O; InChIKey YSYVVCNYHFEBSE-VVPCINPTSA-P

Synonyms: (1R,2R,3S,4R,6S)-4,6-diammonio-3-hydroxy-2-[(5-O-phosphonato-beta-D-ribofuranosyl)oxy]cyclohexyl 2,6-diammonio-2,6-dideoxy-alpha-D-glucopyranoside; 5''-phosphovistamycin; 5''-phosphovistamycin(2+)

KEGG C18004; MetaCyc CPD-14178; ChEBI 65082

Formed in:
- PRPP + Neamine <=> PPi + 5''-Phosphoribostamycin (rxn15852, EC 2.4.2.-, 2.4.2.49)
- H2O [inside] + ATP [inside] + 5''-Phosphoribostamycin [inside] => ADP [inside] + Phosphate [inside] + H+ [inside] + 5''-Phosphoribostamycin [outside] (rxn18812, EC 3.6.3.44)
Consumed in:
- H2O + 5''-Phosphoribostamycin => Phosphate + Vistamycin (rxn15853, EC 3.1.3.-, 3.1.3.88)